Transport Outer Membrane in Shigella dysenteriae Sd197
Subsystem of iSDY_1059, a genome-scale metabolic model of Shigella dysenteriae Sd197. It holds 1 reaction and 4 genes.

reaction | equation | compartment | EC | gene rule | PMID
Salmochelin S4 Fe III transport via ton system extracellular | H+ [periplasm] + Salmochelin-S4-Fe-III [extracellular space] -> H+ [cytosol] + Salmochelin-S4-Fe-III [periplasm] | several | - | iroN [SDY_1022] and (tonB [SDY_1316] and exbD [SDY_3068] and exbB [SDY_3067]) | -

Genes: iroN, tonB, exbD, exbB